L-isoleucine biosynthesis V

Source: MetaCyc pathway diagram

Processes:
1. ATP + coenzyme A + 2-methylbutanoate => 2-methylbutanoyl-CoA + AMP + diphosphate
   catalysed by: isobutanoate/2-methylbutanoate--CoA ligase
2. 2-methylbutanoyl-CoA + H+ + CO2 + 2 a reduced ferredoxin [iron-sulfur] cluster => 2 an oxidized ferredoxin [iron-sulfur] cluster + (S)-3-methyl-2-oxopentanoate + coenzyme A
3. glu + (S)-3-methyl-2-oxopentanoate <=> 2-oxoglutarate + ile
   catalysed by: IlvE; branched-chain amino acid aminotransferase

Identifier: PWY-5108
